microRNA: hsa-miR-20b-3p
Species: Homo sapiens
Database: miRTarBase
Content: experimentally tested microRNA to target interactions; genes are those of the organism named

Repressed targets with strong evidence (6):
- METTL3 (methyltransferase 3, N6-adenosine-methyltransferase complex catalytic subunit): Luciferase reporter assay, Western blotting, Immunofluorescence, qRT-PCR; PMID 32826852
- NCOA3 (nuclear receptor coactivator 3): Luciferase reporter assay, qRT-PCR, Western blot; PMID 27831559
- PTEN (phosphatase and tensin homolog): Luciferase reporter assay, Western blotting, qRT-PCR; PMID 32013265
- SUFU (SUFU negative regulator of hedgehog signaling): Immunofluorescence, Luciferase reporter assay, Western blotting (site cucuuaacaucucuuuCACUUUg); PMID 33884032
- TXNIP (thioredoxin interacting protein): Luciferase reporter assay, Western blotting, qRT-PCR; PMID 32013265
- ULK1 (unc-51 like autophagy activating kinase 1): Luciferase reporter assay, Western blotting, Immunofluorescence, qRT-PCR; PMID 32826852

Weak evidence from HITS-CLIP, PMID 19536157 (3):
- PSME4 (proteasome activator subunit 4)
- IL6ST (interleukin 6 cytokine family signal transducer)
- COL5A3 (collagen type V alpha 3 chain)

Weak evidence from HITS-CLIP, PMID 23313552 (9):
- TXNDC16 (thioredoxin domain containing 16)
- APAF1 (apoptotic peptidase activating factor 1)
- ZSWIM1 (zinc finger SWIM-type containing 1)
- ZBTB8B (zinc finger and BTB domain containing 8B)
- SLC24A4 (solute carrier family 24 member 4)
- WDR73 (WD repeat domain 73)
- SLX4IP (SLX4 interacting protein)
- RNF115 (ring finger protein 115)
- MED16 (mediator complex subunit 16)

Weak evidence from HITS-CLIP, PMID 23824327 (29):
- ELP6 (elongator acetyltransferase complex subunit 6)
- MRPS16 (mitochondrial ribosomal protein S16)
- TMEM178B (transmembrane protein 178B)
- RASL11B (RAS like family 11 member B)
- KDELR1 (KDEL endoplasmic reticulum protein retention receptor 1)
- ULBP3 (UL16 binding protein 3)
- PTCHD1 (patched domain containing 1)
- ZNF451 (zinc finger protein 451)
- SLC16A4 (solute carrier family 16 member 4)
- UBE2N (ubiquitin conjugating enzyme E2 N)
- GLRX2 (glutaredoxin 2)
- TNNC1 (troponin C1, slow skeletal and cardiac type)
- DARS2 (aspartyl-tRNA synthetase 2, mitochondrial)
- RBM12B (RNA binding motif protein 12B)
- CDH7 (cadherin 7)
- IRF1 (interferon regulatory factor 1)
- ZNF383 (zinc finger protein 383)
- WDR13 (WD repeat domain 13)
- YIPF4 (Yip1 domain family member 4)
- CBX5 (chromobox 5)
- RD3 (RD3 regulator of GUCY2D)
- TVP23C (trans-golgi network vesicle protein 23 homolog C)
- FZD4 (frizzled class receptor 4)
- KSR2 (kinase suppressor of ras 2)
- ERCC6L (ERCC excision repair 6 like DNA helicase)
- MGAM (maltase-glucoamylase)
- HEXA (hexosaminidase subunit alpha)
- TTC28 (tetratricopeptide repeat domain 28)
- NFATC2 (nuclear factor of activated T cells 2)

Weak evidence from HITS-CLIP, PMID 27418678 (3):
- NCF1 (neutrophil cytosolic factor 1)
- MARVELD2 (MARVEL domain containing 2)
- TNC (tenascin C)

Weak evidence from HITS-CLIP, PMID 28735896 (2):
- TIPIN (TIMELESS interacting protein)
- WHAMM (WASP homolog associated with actin, golgi membranes and microtubules)

Weak evidence from PAR-CLIP, PMID 20371350 (6):
- VAMP8 (vesicle associated membrane protein 8)
- GJD2 (gap junction protein delta 2)
- SHMT1 (serine hydroxymethyltransferase 1)
- KIAA0232 (KIAA0232)
- RUNX3 (RUNX family transcription factor 3)
- G3BP1 (G3BP stress granule assembly factor 1)

Weak evidence from PAR-CLIP, PMID 21572407 (4):
CDK4, MTHFD2, TBX4, TMEM101

Weak evidence from PAR-CLIP, PMID 22012620 (5):
HDHD2, GALNT3, PHF5A, STARD4, GYPA

Weak evidence from PAR-CLIP, PMID 22100165 (9):
NBPF3 RNF20 PEX3 PSTK NPTX2 AKAP12 SERPINA4 PPP1R15B PIP4K2C

Weak evidence from PAR-CLIP, PMID 22291592 (1):
HEMK2

Weak evidence from PAR-CLIP, PMID 23446348 (6):
DONSON, PHF12, TNPO3, ZNF280B, CREBRF, AVL9

Weak evidence from PAR-CLIP, PMID 23592263 (10):
ALDH9A1, BAK1, CHML, FEM1C, HECTD1, IPMK, LNPK, MIER1, SOCS5, ZBTB34

Weak evidence from PAR-CLIP, PMID 24398324 (2):
DNAJB6, PLEKHF2

Weak evidence from PAR-CLIP, PMID 26701625 (2):
- SEC61A1 (SEC61 translocon subunit alpha 1)
- TNRC18 (trinucleotide repeat containing 18)

Weak evidence from PAR-CLIP, PMID 27292025 (3):
- EIF5AL1 (eukaryotic translation initiation factor 5A like 1)
- UBBP4 (ubiquitin B pseudogene 4)
- RPL14 (ribosomal protein L14)
